Increased, hyperplasia (mammary gland) leads to Increased, latency period
Key event relationship 1123, AOP-Wiki
Upstream event: Increased, hyperplasia (mammary gland)
Downstream event: Increased, latency period

Part of:
- Anti-dopaminergic activity leading to mammary adenomas and carcinomas in the SD rat (AOP 170)